CZS-241
Type: synthetic organic

Targets:
1. neurotrophic receptor tyrosine kinase 1 [NTRK1] (inhibitor, inhibition; pIC50 5.6; human; PMID 36734825)
2. polo like kinase 4 [PLK4] (inhibitor, inhibition; pIC50 8.6; human; PMID 36734825)